Candidate Homo sapiens genes, from OCR of the figure and alias matching: NMT1, LAMTOR1, ACSL1, SRC

Caption: In bladder cancer, NMT1 myristoylates LAMTOR1, increases LAMTOR1 protein stability and lysosomal localization, inhibits autophagy and promotes bladder cancer progression. In OC, ACSL1 facilitates myristoylation of FSP1 through increased MA production. This modification confers resistance to ROS and ferroptosis, activating AMP-activated protein kinase and Src pathways and enhancing AMPK signaling, ultimately driving cancer progression
Paper: Post-translational modifications at the crossroads of cancer metabolism and immune regulation: therapeutic opportunities and challenges. Jiahua Liu, et al. Int J Surg. 2026 Jan;112(1). PMC12825722, F7
Pathway figure: In bladder cancer, NMT1 myristoylates LAMTOR1, increases LAMTOR1 protein stability and lysosomal localization, inhibits autophagy and promotes bladder cancer progression
